Enzyme: formimidoylaspartate deiminase
EC 3.5.3.5
Class: Hydrolases > Acting on carbon-nitrogen bonds, other than peptide bonds > In linear amidines
Systematic name: N-formimidoyl-L-aspartate iminohydrolase
Also called: formiminoaspartate deiminase

## Reaction
* N-formimidoyl-L-aspartate + H2O = N-formyl-L-aspartate + NH3

## Reactions in KEGG
* Amidine + H2O <=> Amide + Ammonia (R06138)
* N-Formimino-L-aspartate + H2O <=> N-Formyl-L-aspartate + Ammonia (R03188)

## Substrates
* N-formimidoyl-L-aspartate; H2O

## Products
* N-formyl-L-aspartate; NH3

## Pathways
* Histidine metabolism (map00340)
* Metabolic pathways (map01100)

## History
* EC 3.5.3.5 created 1961, modified 2000

## References
* HAYAISHI O et al. N-formimino-L-aspartic acid as an intermediate in the enzymatic conversion of imidazoleacetic acid to formylaspartic acid. J Biol Chem 227:161-80 (1957) PMID:13449062
